MNXR197443: reaction in the MetaNetX namespace

Reaction: 2 2,3,6-trihydroxypyridine + 2 Acceptor = (E)-2,2',5,5'-tetrahydroxy-6H,6'H-(3,3'-bipyridinylidene)-6,6'-dione + 2 a reduced two electron carrier
Not balanced or not checked.
Compounds:
- 2,3,6-trihydroxypyridine (MNXM1364773; chebi:16683), C5H5NO3, charge 0, SMILES OC1=NC(O)=C(O)C=C1
- Acceptor (MNXM8975; keggC:C00028)
- (E)-2,2',5,5'-tetrahydroxy-6H,6'H-(3,3'-bipyridinylidene)-6,6'-dione (MNXM1372589; chebi:64998), C10H4N2O6, charge -2, SMILES O=C1N=C([O-])/C(=C2\C=C(O)C(=O)N=C2[O-])C=C1O
- a reduced two electron carrier (MNXM36; metacycM:Donor-H2), H4*, charge 0, SMILES [H][*]([H])([H])[H]

The same reaction in each source database:
- MetaCyc RXN-13068: 2 6,3-dihydroxy-2-pyridinone + 2 an oxidized electron carrier => nicotine blue + 2 a reduced two electron carrier
